MNXR133492: reaction in the MetaNetX namespace

Reaction: L-alanyl-L-glutamine (MNXM1369382) = L-Alanyl-D-glutamine (MNXM168072)
Not balanced or not checked.
Compounds:
- L-alanyl-L-glutamine (MNXM1369382; chebi:74387), C8H15N3O4, charge 0, SMILES C[C@H]([NH3+])C(=O)N[C@@H](CCC(N)=O)C(=O)[O-]
- L-Alanyl-D-glutamine (MNXM168072; sabiorkM:22904)

The same reaction in each source database:
- SABIO-RK 7809: L-Alanyl-D-glutamine = L-Alanyl-L-glutamine
